Type: protein
Organism: Homo sapiens

Curated causal relations that act on it:
MAPK1 (Mitogen-activated protein kinase 1) destabilizes [this protein] by phosphorylation at Thr507 (GLGENLLtHLPEEIG).
  Evidence (PMID 30865892; Homo sapiens, HEK-293 cell): Here, we showed that [this protein], a RAS activator, is a FBXW7 substrate. Growth stimuli trigger [this protein] phosphorylation on Thr507 by the mitogen-activated protein kinase (MAPK) signal, which facilitates FBXW7 binding for ubiquitylation and degradation.

MAPK3 (Mitogen-activated protein kinase 3) destabilizes [this protein] by phosphorylation at Thr507 (GLGENLLtHLPEEIG).
  Evidence (PMID 30865892; Homo sapiens, HEK-293 cell): Here, we showed that [this protein], a RAS activator, is a FBXW7 substrate. Growth stimuli trigger [this protein] phosphorylation on Thr507 by the mitogen-activated protein kinase (MAPK) signal, which facilitates FBXW7 binding for ubiquitylation and degradation.

PRKCA (Protein kinase C alpha type) destabilizes [this protein] by phosphorylation at Thr71 (VAFSVDNtIKRPNPA), Ser297 (GLRYNRLsAIPRSLA).
  Evidence (PMID 29383184): PKCalpha/delta phosphorylate Sur8 at Thr-71 and Ser-297, respectively. This phosphorylation is essential for polyubiquitin-dependent degradation of Sur8.

PRKCD (Protein kinase C delta type) destabilizes [this protein] by phosphorylation at Thr71 (VAFSVDNtIKRPNPA), Ser297 (GLRYNRLsAIPRSLA).
  Evidence (PMID 29383184): PKCalpha/delta phosphorylate Sur8 at Thr-71 and Ser-297, respectively. This phosphorylation is essential for polyubiquitin-dependent degradation of Sur8.

SCF-FBW7 (complex: SKP1, CUL1, FBXW7) destabilizes [this protein] by polyubiquitination.
  Evidence (PMID 30865892; Homo sapiens, HEK-293 cell): Here, we showed that [this protein], a RAS activator, is a FBXW7 substrate. Growth stimuli trigger [this protein] phosphorylation on Thr507 by the mitogen-activated protein kinase (MAPK) signal, which facilitates FBXW7 binding for ubiquitylation and degradation.

Regulated entity: SHOC2
Identifier: Q9UQ13
Protein name: Leucine-rich repeat protein SHOC-2